A KEGG ortholog group

[Pathways]
  Wnt signaling pathway (map04310)
  Alzheimer disease (map05010)
  Pathways of neurodegeneration - multiple diseases (map05022)
  Pathways in cancer (map05200)
  Breast cancer (map05224)
  Hepatocellular carcinoma (map05225)
  Gastric cancer (map05226)

The ortholog described above: frequently rearranged in advanced T-cell lymphomas 2
KEGG ortholog K03096
Symbol: FRAT2

[Genes in model organisms]
  Homo sapiens (human): FRAT2
  Mus musculus (house mouse): Frat2
  Rattus norvegicus (rat): Frat2
  Danio rerio (zebrafish): gbp

[References]
  Saitoh T et al. Molecular cloning and characterization of FRAT2, encoding a positive regulator of the WNT signaling pathway. Biochem Biophys Res Commun 281:815-20 (2001) doi:10.1006/bbrc.2001.4421
